Equation: H2O2 + NADH + H(+) = NAD(+) + 2 H2O
Left side:
- H2O2 [hydrogen peroxide]: CHEBI:16240; formula H2O2, charge 0; SMILES OO
- NADH [NADH(2−)]: CHEBI:57945; formula C21H27N7O14P2, charge -2; SMILES NC(=O)C1=CN([C@@H]2O[C@H](COP(=O)([O-])OP(=O)([O-])OC[C@H]3O[C@@H](n4cnc5c(N)ncnc54)[C@H](O)[C@@H]3O)[C@@H](O)[C@H]2O)C=CC1
- H(+) [hydron]: CHEBI:15378; formula H, charge 1; SMILES [H+]
Right side:
- NAD(+) [NAD(1−)]: CHEBI:57540; formula C21H26N7O14P2, charge -1; SMILES NC(=O)c1ccc[n+]([C@@H]2O[C@H](COP(=O)([O-])OP(=O)([O-])OC[C@H]3O[C@@H](n4cnc5c(N)ncnc54)[C@H](O)[C@@H]3O)[C@@H](O)[C@H]2O)c1
- 2 x H2O [water]: CHEBI:15377; formula H2O, charge 0; SMILES O
Reaction SMILES (left to right): [H]OO[H].NC(=O)C1=CN([C@@H]2O[C@H](COP(=O)([O-])OP(=O)([O-])OC[C@H]3O[C@@H](N4C=NC5=C4N=CN=C5N)[C@H](O)[C@@H]3O)[C@@H](O)[C@H]2O)C=CC1.[H+]>>NC(=O)C1=CC=C[N+]([C@@H]2O[C@H](COP(=O)([O-])OP(=O)([O-])OC[C@H]3O[C@@H](N4C=NC5=C4N=CN=C5N)[C@H](O)[C@@H]3O)[C@@H](O)[C@H]2O)=C1.[H]O[H].[H]O[H]
Status: approved, chemically balanced.
Specific form of: AH2 + H2O2 = A + 2 H2O (RHEA:30275)

Enzymes curated in Swiss-Prot (5 proteins, 2 organisms):
- Clostridium acetobutylicum (strain ATCC 824 / DSM 792 / JCM 1419 / IAM 19013 / LMG 5710 / NBRC 13948 / NRRL B-527 / VKM B-1787 / 2291 / W): rbr3A (Q97D82; experimental; PMID:19124587); rbr3B (Q97D83; experimental; PMID:19118342); rbr2 (Q97ET8); rbr1 (Q97FZ9; experimental; PMID:19118342)
- Enterococcus faecalis (strain ATCC 700802 / V583): npr (P37062)

Literature: PMID:19118342, PMID:8425532, PMID:19124587, PMID:8756456

Enzyme classification: EC 1.11.1.1, NADH peroxidase
Gene Ontology function: GO:0016692 NADH peroxidase activity
Cross-references: MetaCyc NADH-PEROXIDASE-RXN; KEGG R00090
Rhea entry RHEA:18509.
